Sema3A PAK dependent Axon repulsion
Signed pathway graph from Reactome. Organism: Homo sapiens.

- ATP activates or gives rise to (+) ADP; Sema3A:Nrp-1:PlexinA:Rac1-GTP:pPAK
- PAK is released or formed from Sema3A:Nrp-1:pPlexinA:Fyn:Fes:Rac-1-GTP, PAK homodimer
- Sema3A:Nrp-1:PlexinA:Rac1-GTP:PAK is a complex of Sema3A:Nrp-1:pPlexinA:Fyn:Fes:Rac-1-GTP, PAK homodimer
- Sema3A:Nrp-1:PlexinA:Rac1-GTP:PAK activates or gives rise to (+) ADP; Sema3A:Nrp-1:PlexinA:Rac1-GTP:pPAK
- pLIMK-1 bound to Plexin1:Sema3A complex is a complex of Sema3A:Nrp-1:PlexinA:Rac1-GTP:pPAK, ATP, LIMK1
- pCofilin bound to pLIMK-1:Plexin1:Sema3A is a complex of pLIMK-1 bound to Plexin1:Sema3A complex, ATP, CFL1
- pLIMK dimer:HSP-90 bound to Plexin-1:Sema3A complex is a complex of pLIMK-1 bound to Plexin1:Sema3A complex, LIMK1, HSP-90
- HSP-90 is released or formed from pLIMK dimer:HSP-90 bound to Plexin-1:Sema3A complex, ATP
- ADP is released or formed from pLIMK-1 bound to Plexin1:Sema3A complex, CFL1, pLIMK dimer:HSP-90 bound to Plexin-1:Sema3A complex, Sema3A:Nrp-1:PlexinA:Rac1-GTP:pPAK, ATP, LIMK1
- Active LIMK dimer bound to Plexin-1:Sema3A complex is a complex of pLIMK dimer:HSP-90 bound to Plexin-1:Sema3A complex, ATP

Genes (2): CFL1, LIMK1